Protein glycosylation: steps and enzymes across species (part 4 of 6)

Class: Protein modification. Curated in 151 organisms.

- Dehydrodolichyl diphosphate synthase complex subunit NUS1 (EC 2.5.1.87), 2 proteins: n isopentenyl diphosphate + (2E,6E)-farnesyl diphosphate = a di-trans,poly-cis-polyprenyl diphosphate + n diphosphate
- Alpha-N-acetyl-neuraminyl-2,3-beta-galactosyl-1,3-N-acetyl-galactosaminide alpha-2,6-sialyltransferase (EC 2.4.3.7), 2 proteins: an alpha-Neu5Ac-(2->3)-beta-D-Gal-(1->3)-D-GlcNAc derivative + CMP-N-acetyl-beta-neuraminate = an alpha-Neu5Ac-(2->3)-beta-D-Gal-(1->3)-[alpha-Neu5Ac-(2->6)]-D-GlcNAc derivative + CMP + H(+); N-acetyl-alpha-neuraminosyl-(2->3)-beta-D-galactosyl-(1->3)-N-acetyl-D-galactosamine + CMP-N-acetyl-beta-neuraminate = N-acetyl-alpha-neuraminosyl-(2->3)-beta-D-galactosyl-(1->3)-[N-acetyl-alpha-neuraminosyl-(2->6)]-N-acetyl-D-galactosamine + CMP + H(+); a ganglioside GM1b (d18:1(4E)) + CMP-N-acetyl-beta-neuraminate = a ganglioside GD1alpha (d18:1(4E)) + CMP + H(+); 3-O-[alpha-Neu5Ac-(2->3)-beta-D-Gal-(1->3)-alpha-D-GalNAc]-L-Ser-[protein] + CMP-N-acetyl-beta-neuraminate = a 3-O-{alpha-Neu5Ac-(2->3)-beta-D-Gal-(1->3)-[alpha-Neu5Ac-(2->6)]-alpha-D-GalNAc}-L-seryl-[protein] + CMP + H(+); 3-O-[alpha-Neu5Ac-(2->3)-beta-D-Gal-(1->3)-alpha-D-GalNAc]-L-Thr-[protein] + CMP-N-acetyl-beta-neuraminate = a 3-O-{alpha-Neu5Ac-(2->3)-beta-D-Gal-(1->3)-[alpha-Neu5Ac-(2->6)]-alpha-D-GalNAc}-L-threonyl-[protein] + CMP + H(+)
- CMP-N-acetylneuraminate-poly-alpha-2,8-sialyltransferase (EC 2.4.3.-), 2 proteins: [N-acetyl-alpha-D-neuraminosyl-(2->8)](n) + CMP-N-acetyl-beta-neuraminate = [N-acetyl-alpha-D-neuraminosyl-(2->8)](n+1) + CMP + H(+)
- Protein O-mannosyl-transferase TMTC1 (EC 2.4.1.109), 2 proteins: a di-trans,poly-cis-dolichyl beta-D-mannosyl phosphate + L-seryl-[protein] = 3-O-(alpha-D-mannosyl)-L-seryl-[protein] + a di-trans,poly-cis-dolichyl phosphate + H(+); a di-trans,poly-cis-dolichyl beta-D-mannosyl phosphate + L-threonyl-[protein] = 3-O-(alpha-D-mannosyl)-L-threonyl-[protein] + a di-trans,poly-cis-dolichyl phosphate + H(+)
- Protein O-mannosyl-transferase TMTC2 (EC 2.4.1.109), 2 proteins: a di-trans,poly-cis-dolichyl beta-D-mannosyl phosphate + L-seryl-[protein] = 3-O-(alpha-D-mannosyl)-L-seryl-[protein] + a di-trans,poly-cis-dolichyl phosphate + H(+); a di-trans,poly-cis-dolichyl beta-D-mannosyl phosphate + L-threonyl-[protein] = 3-O-(alpha-D-mannosyl)-L-threonyl-[protein] + a di-trans,poly-cis-dolichyl phosphate + H(+)
- Protein O-mannosyl-transferase TMTC3 (EC 2.4.1.109), 2 proteins: a di-trans,poly-cis-dolichyl beta-D-mannosyl phosphate + L-seryl-[protein] = 3-O-(alpha-D-mannosyl)-L-seryl-[protein] + a di-trans,poly-cis-dolichyl phosphate + H(+); a di-trans,poly-cis-dolichyl beta-D-mannosyl phosphate + L-threonyl-[protein] = 3-O-(alpha-D-mannosyl)-L-threonyl-[protein] + a di-trans,poly-cis-dolichyl phosphate + H(+)
- Protein O-mannosyl-transferase TMTC4 (EC 2.4.1.109), 2 proteins: a di-trans,poly-cis-dolichyl beta-D-mannosyl phosphate + L-seryl-[protein] = 3-O-(alpha-D-mannosyl)-L-seryl-[protein] + a di-trans,poly-cis-dolichyl phosphate + H(+); a di-trans,poly-cis-dolichyl beta-D-mannosyl phosphate + L-threonyl-[protein] = 3-O-(alpha-D-mannosyl)-L-threonyl-[protein] + a di-trans,poly-cis-dolichyl phosphate + H(+)
- Globoside alpha-1,3-N-acetylgalactosaminyltransferase 1 (EC 2.4.1.88), 2 proteins: a globoside Gb4Cer (d18:1(4E)) + UDP-N-acetyl-alpha-D-galactosamine = a globoside Forssman (d18:1(4E)) + UDP + H(+); a globoside Gb4Cer + UDP-N-acetyl-alpha-D-galactosamine = a globoside IV3GalNAc-Gb4Cer + UDP + H(+)
- N-acetyllactosaminide alpha-1,3-galactosyltransferase-like 1 (EC 2.4.1.87), 2 proteins: a beta-D-galactosyl-(1->4)-N-acetyl-beta-D-glucosaminyl derivative + UDP-alpha-D-galactose = an alpha-D-galactosyl-(1->3)-beta-D-galactosyl-(1->4)-N-acetyl-beta-D-glucosaminyl derivative + UDP + H(+)
- Dolichyl-phosphooligosaccharide-protein glycotransferase (EC 2.4.99.21), 2 proteins: an archaeal dolichyl phosphooligosaccharide + [protein]-L-asparagine = an archaeal dolichyl phosphate + a glycoprotein with the oligosaccharide chain attached by N-beta-D-glycosyl linkage to a protein L-asparagine.
- Dolichyl-diphosphooligosaccharide--protein glycosyltransferase subunit STT3 (EC 2.4.99.18), 2 proteins: a di-trans,poly-cis-dolichyl diphosphooligosaccharide + L-asparaginyl-[protein] = N(4)-(oligosaccharide-(1->4)-N-acetyl-beta-D-glucosaminyl-(1->4)-N-acetyl-beta-D-glucosaminyl)-L-asparaginyl-[protein] + a di-trans,poly-cis-dolichyl diphosphate + H(+)
- Dolichyl-diphosphooligosaccharide--protein glycosyltransferase subunit DAD2, 2 proteins
- Dolichyl-diphosphooligosaccharide--protein glycosyltransferase subunit 1A, 2 proteins
- Dolichyl-diphosphooligosaccharide--protein glycosyltransferase subunit 1B, 2 proteins
- Alpha-1,3-mannosyltransferase MNN1 (EC 2.4.1.-), 2 proteins
- Alpha-1,2-mannosyltransferase MNN2 (EC 2.4.1.-), 2 proteins
- Dolichyl-phosphate-mannose--protein mannosyltransferase 5 (EC 2.4.1.109), 2 proteins: a di-trans,poly-cis-dolichyl beta-D-mannosyl phosphate + L-seryl-[protein] = 3-O-(alpha-D-mannosyl)-L-seryl-[protein] + a di-trans,poly-cis-dolichyl phosphate + H(+); a di-trans,poly-cis-dolichyl beta-D-mannosyl phosphate + L-threonyl-[protein] = 3-O-(alpha-D-mannosyl)-L-threonyl-[protein] + a di-trans,poly-cis-dolichyl phosphate + H(+)
- Dolichyl-phosphate-mannose--protein mannosyltransferase 6 (EC 2.4.1.109), 2 proteins: a di-trans,poly-cis-dolichyl beta-D-mannosyl phosphate + L-seryl-[protein] = 3-O-(alpha-D-mannosyl)-L-seryl-[protein] + a di-trans,poly-cis-dolichyl phosphate + H(+); a di-trans,poly-cis-dolichyl beta-D-mannosyl phosphate + L-threonyl-[protein] = 3-O-(alpha-D-mannosyl)-L-threonyl-[protein] + a di-trans,poly-cis-dolichyl phosphate + H(+)
- Dolichyl-P-Man:Man5GlcNAc2-PP-dolichol alpha-1,3-mannosyltransferase Alg3 (EC 2.4.1.258), 2 proteins: an alpha-D-Man-(1->2)-alpha-D-Man-(1->2)-alpha-D-Man-(1->3)-[alpha-D-Man-(1->6)]-beta-D-Man-(1->4)-beta-D-GlcNAc-(1->4)-alpha-D-GlcNAc-diphospho-di-trans,poly-cis-dolichol + a di-trans,poly-cis-dolichyl beta-D-mannosyl phosphate = an alpha-D-Man-(1->2)-alpha-D-Man-(1->2)-alpha-D-Man-(1->3)-[alpha-D-Man-(1->3)-alpha-D-Man-(1->6)]-beta-D-Man-(1->4)-beta-D-GlcNAc-(1->4)-alpha-D-GlcNAc-diphospho-di-trans,poly-cis-dolichol + a di-trans,poly-cis-dolichyl phosphate + H(+)
- Mannosyl-oligosaccharide alpha-1,2-mannosidase IA (EC 3.2.1.113), 2 proteins: N(4)-(alpha-D-Man-(1->2)-alpha-D-Man-(1->2)-alpha-D-Man-(1->3)-[alpha-D-Man-(1->2)-alpha-D-Man-(1->3)-[alpha-D-Man-(1->2)-alpha-D-Man-(1->6)]-alpha-D-Man-(1->6)]-beta-D-Man-(1->4)-beta-D-GlcNAc-(1->4)-beta-D-GlcNAc)-L-asparaginyl-[protein] (N-glucan mannose isomer 9A1,2,3B1,2,3) + 4 H2O = N(4)-(alpha-D-Man-(1->3)-[alpha-D-Man-(1->3)-[alpha-D-Man-(1->6)]-alpha-D-Man-(1->6)]-beta-D-Man-(1->4)-beta-D-GlcNAc-(1->4)-beta-D-GlcNAc)-L-asparaginyl-[protein] (N-glucan mannose isomer 5A1,2) + 4 beta-D-mannose; N(4)-(alpha-D-Man-(1->2)-alpha-D-Man-(1->2)-alpha-D-Man-(1->3)-[alpha-D-Man-(1->3)-[alpha-D-Man-(1->2)-alpha-D-Man-(1->6)]-alpha-D-Man-(1->6)]-beta-D-Man-(1->4)-beta-D-GlcNAc-(1->4)-beta-D-GlcNAc)-L-asparaginyl-[protein] (N-glucan mannose isomer 8A1,2,3B1,3) + 3 H2O = N(4)-(alpha-D-Man-(1->3)-[alpha-D-Man-(1->3)-[alpha-D-Man-(1->6)]-alpha-D-Man-(1->6)]-beta-D-Man-(1->4)-beta-D-GlcNAc-(1->4)-beta-D-GlcNAc)-L-asparaginyl-[protein] (N-glucan mannose isomer 5A1,2) + 3 beta-D-mannose
- Protein O-mannosyltransferase 1 (EC 2.4.1.109), 2 proteins: a di-trans,poly-cis-dolichyl beta-D-mannosyl phosphate + L-seryl-[protein] = 3-O-(alpha-D-mannosyl)-L-seryl-[protein] + a di-trans,poly-cis-dolichyl phosphate + H(+); a di-trans,poly-cis-dolichyl beta-D-mannosyl phosphate + L-threonyl-[protein] = 3-O-(alpha-D-mannosyl)-L-threonyl-[protein] + a di-trans,poly-cis-dolichyl phosphate + H(+)
- O-glucosyltransferase rumi (EC 2.4.1.-), 2 proteins
- Dehydrodolichyl diphosphate synthase complex subunit nus1 (EC 2.5.1.87), 2 proteins: n isopentenyl diphosphate + (2E,6E)-farnesyl diphosphate = a di-trans,poly-cis-polyprenyl diphosphate + n diphosphate
- Dolichyl-diphosphooligosaccharide--protein glycosyltransferase subunit 3, 2 proteins
- Golgi apyrase (EC 3.6.1.5), 2 proteins: a ribonucleoside 5'-triphosphate + 2 H2O = a ribonucleoside 5'-phosphate + 2 phosphate + 2 H(+)
- Alpha-1,2-mannosyltransferase MNN5 (EC 2.4.1.-), 2 proteins
- Beta-1,3-galactosyltransferase bre-2 (EC 2.4.1.-), 2 proteins
- Beta-1,4-mannosyltransferase bre-3 (EC 2.4.1.-), 2 proteins
- Beta-1,4-N-acetylgalactosaminyltransferase bre-4 (EC 2.4.1.244), 2 proteins: an N-acetyl-beta-D-glucosaminyl derivative + UDP-N-acetyl-alpha-D-galactosamine = an N-acetyl-beta-D-galactosaminyl-(1->4)-N-acetyl-beta-D-glucosaminyl derivative + UDP + H(+)
- Probable dolichol-phosphate mannosyltransferase subunit 3, 2 proteins
- UDP-N-acetylglucosamine--peptide N-acetylglucosaminyltransferase (EC 2.4.1.255), 2 proteins: L-seryl-[protein] + UDP-N-acetyl-alpha-D-glucosamine = 3-O-(N-acetyl-beta-D-glucosaminyl)-L-seryl-[protein] + UDP + H(+); L-threonyl-[protein] + UDP-N-acetyl-alpha-D-glucosamine = 3-O-(N-acetyl-beta-D-glucosaminyl)-L-threonyl-[protein] + UDP + H(+)
- Lactosylceramide 1,3-N-acetyl-beta-D-glucosaminyltransferase A (EC 2.4.1.206), 2 proteins: a beta-D-Gal-(1->4)-beta-D-Glc-(1<->1)-Cer(d18:1(4E)) + UDP-N-acetyl-alpha-D-glucosamine = a beta-D-GlcNAc-(1->3)-beta-D-Gal-(1->4)-beta-D-Glc-(1<->1)-Cer(d18:1(4E)) + UDP + H(+); a neolactoside nLc4Cer(d18:1(4E)) + UDP-N-acetyl-alpha-D-glucosamine = a neolactoside IV(3)-beta-GlcNAc-nLc4Cer(d18:1(4E)) + UDP + H(+)
- Lactosylceramide 1,3-N-acetyl-beta-D-glucosaminyltransferase B (EC 2.4.1.206), 2 proteins: a beta-D-Gal-(1->4)-beta-D-Glc-(1<->1)-Cer(d18:1(4E)) + UDP-N-acetyl-alpha-D-glucosamine = a beta-D-GlcNAc-(1->3)-beta-D-Gal-(1->4)-beta-D-Glc-(1<->1)-Cer(d18:1(4E)) + UDP + H(+); a neolactoside nLc4Cer(d18:1(4E)) + UDP-N-acetyl-alpha-D-glucosamine = a neolactoside IV(3)-beta-GlcNAc-nLc4Cer(d18:1(4E)) + UDP + H(+)
- Oligosaccharyltransferase complex subunit ostc, 2 proteins
- Lewis-type alpha-(1,3)-fucosyltransferase (EC 2.4.1.152), 2 proteins: a beta-D-galactosyl-(1->4)-N-acetyl-beta-D-glucosaminyl derivative + GDP-beta-L-fucose = a beta-D-galactosyl-(1->4)-[alpha-L-fucosyl-(1->3)]-N-acetyl-beta-D-glucosaminyl derivative + GDP + H(+)
- UDP-glucose:protein N-beta-glucosyltransferase (EC 2.4.1.-), 2 proteins: L-asparaginyl-[protein] + UDP-alpha-D-glucose = N(4)-(beta-D-glucosyl)-L-asparaginyl-[protein] + UDP + H(+)
- Mannosyl-oligosaccharide alpha-1,2-mannosidase (EC 3.2.1.113), 2 proteins: N(4)-(alpha-D-Man-(1->2)-alpha-D-Man-(1->2)-alpha-D-Man-(1->3)-[alpha-D-Man-(1->2)-alpha-D-Man-(1->3)-[alpha-D-Man-(1->2)-alpha-D-Man-(1->6)]-alpha-D-Man-(1->6)]-beta-D-Man-(1->4)-beta-D-GlcNAc-(1->4)-beta-D-GlcNAc)-L-asparaginyl-[protein] (N-glucan mannose isomer 9A1,2,3B1,2,3) + 4 H2O = N(4)-(alpha-D-Man-(1->3)-[alpha-D-Man-(1->3)-[alpha-D-Man-(1->6)]-alpha-D-Man-(1->6)]-beta-D-Man-(1->4)-beta-D-GlcNAc-(1->4)-beta-D-GlcNAc)-L-asparaginyl-[protein] (N-glucan mannose isomer 5A1,2) + 4 beta-D-mannose; N(4)-(alpha-D-Man-(1->2)-alpha-D-Man-(1->2)-alpha-D-Man-(1->3)-[alpha-D-Man-(1->3)-[alpha-D-Man-(1->2)-alpha-D-Man-(1->6)]-alpha-D-Man-(1->6)]-beta-D-Man-(1->4)-beta-D-GlcNAc-(1->4)-beta-D-GlcNAc)-L-asparaginyl-[protein] (N-glucan mannose isomer 8A1,2,3B1,3) + 3 H2O = N(4)-(alpha-D-Man-(1->3)-[alpha-D-Man-(1->3)-[alpha-D-Man-(1->6)]-alpha-D-Man-(1->6)]-beta-D-Man-(1->4)-beta-D-GlcNAc-(1->4)-beta-D-GlcNAc)-L-asparaginyl-[protein] (N-glucan mannose isomer 5A1,2) + 3 beta-D-mannose
- Histo-blood group ABO system transferase (EC 2.4.1.40, 2.4.1.37), 2 proteins: an alpha-L-fucosyl-(1->2)-beta-D-galactosyl derivative + UDP-N-acetyl-alpha-D-galactosamine = an N-acetyl-alpha-D-galactosaminyl-(1->3)-[alpha-L-fucosyl-(1->2)]-beta-D-galactosyl derivative + UDP + H(+); an alpha-L-fucosyl-(1->2)-beta-D-galactosyl derivative + UDP-alpha-D-galactose = an alpha-D-galactosyl-(1->3)-[alpha-L-fucosyl-(1->2)]-beta-D-galactosyl derivative + UDP + H(+); an alpha-L-Fuc-(1->2)-beta-D-Gal-(1->3)-beta-D-GlcNAc derivative + UDP-N-acetyl-alpha-D-galactosamine = an alpha-D-GalNAc-(1->3)-[alpha-L-Fuc-(1->2)]-beta-D-Gal-(1->3)-beta-D-GlcNAc derivative + UDP + H(+); an alpha-L-Fuc-(1->2)-beta-D-Gal-(1->4)-beta-D-GlcNAc derivative + UDP-N-acetyl-alpha-D-galactosamine = an alpha-D-GalNAc-(1->3)-[alpha-L-Fuc-(1->2)]-beta-D-Gal-(1->4)-beta-D-GlcNAc derivative + UDP + H(+); an alpha-L-Fuc-(1->2)-beta-D-Gal-(1->3)-beta-D-GlcNAc derivative + UDP-alpha-D-galactose = an alpha-D-Gal-(1->3)-[alpha-L-Fuc-(1->2)]-beta-D-Gal-(1->3)-beta-D-GlcNAc derivative + UDP + H(+); an alpha-L-Fuc-(1->2)-beta-D-Gal-(1->4)-beta-D-GlcNAc derivative + UDP-alpha-D-galactose = an alpha-D-Gal-(1->3)-[alpha-L-Fuc-(1->2)]-beta-D-Gal-(1->4)-beta-D-GlcNAc derivative + UDP + H(+); an alpha-L-Fuc-(1->2)-beta-D-Gal-(1->3)-alpha-D-GalNAc derivative + UDP-alpha-D-galactose = an alpha-D-Gal-(1->3)-[alpha-L-Fuc-(1->2)]-beta-D-Gal-(1->3)-alpha-D-GalNAc derivative + UDP + H(+); an alpha-L-Fuc-(1->2)-beta-D-Gal-(1->3)-beta-D-GalNAc derivative + UDP-alpha-D-galactose = an alpha-D-Gal-(1->3)-[alpha-L-Fuc-(1->2)]-beta-D-Gal-(1->3)-beta-D-GalNAc derivative + UDP + H(+); an alpha-L-Fuc-(1->2)-beta-D-Gal-(1->4)-beta-D-Glc derivative + UDP-alpha-D-galactose = an alpha-D-Gal-(1->3)-[alpha-L-Fuc-(1->2)]-beta-D-Gal-(1->4)-beta-D-Glc derivative + UDP + H(+)
- Lactosylceramide 4-alpha-galactosyltransferase (EC 2.4.1.228), 1 protein: a beta-D-Gal-(1->4)-beta-D-Glc-(1<->1)-Cer(d18:1(4E)) + UDP-alpha-D-galactose = a globoside Gb3Cer (d18:1(4E)) + UDP + H(+); an N(4)-{beta-D-Gal-(1->4)-beta-D-GlcNAc-(1->2)-alpha-D-Man-(1->3)-[beta-D-Gal-(1->4)-beta-D-GlcNAc-(1->2)-alpha-D-Man-(1->6)]-beta-D-Man-(1->4)-beta-D-GlcNAc-(1->4)-beta-D-GlcNAc}-L-asparaginyl-[protein] + 2 UDP-alpha-D-galactose = an N(4)-{alpha-D-Gal-(1->4)-beta-D-Gal-(1->4)-beta-D-GlcNAc-(1->2)-alpha-D-Man-(1->3)-[alpha-D-Gal-(1->4)-beta-D-Gal-(1->4)-beta-D-GlcNAc-(1->2)-alpha-D-Man-(1->6)]-beta-D-Man-(1->4)-beta-D-GlcNAc-(1->4)-beta-D-GlcNAc}-L-asparaginyl-[protein] + 2 UDP + 2 H(+); a globoside Gb4Cer + UDP-alpha-D-galactose = a globoside NOR1 + UDP + H(+); a globoside Gb4Cer (d18:1(4E)) + UDP-alpha-D-galactose = a globoside NOR1 (d18:1(4E)) + UDP + H(+); a beta-D-galactosyl-(1->4)-beta-D-glucosyl-(1<->1)-ceramide + UDP-alpha-D-galactose = a globoside Gb3Cer + UDP + H(+); a beta-D-Gal-(1<->1')-ceramide + UDP-alpha-D-galactose = alpha-D-Gal-(1->4)-beta-D-Gal-(1<->1')-Cer + UDP + H(+); a beta-D-galactosyl-(1<->1')-N-acylsphing-4-enine + UDP-alpha-D-galactose = alpha-D-Gal-(1->4)-beta-D-Gal-(1<->1')-Cer(d18:1(4E)) + UDP + H(+); a neolactoside nLc4Cer + UDP-alpha-D-galactose = a neolactoside IV(4)-alpha-Gal-nLc4Cer + UDP + H(+); a neolactoside nLc4Cer(d18:1(4E)) + UDP-alpha-D-galactose = a neolactoside IV(4)-alpha-Gal-nLc4Cer(d18:1(4E)) + UDP + H(+)
- Dol-P-Glc:Glc(2)Man(9)GlcNAc(2)-PP-Dol alpha-1,2-glucosyltransferase A (EC 2.4.1.256), 1 protein: an alpha-D-Glc-(1->3)-alpha-D-Glc-(1->3)-alpha-D-Man-(1->2)-alpha-D-Man-(1->2)-alpha-D-Man-(1->3)-[alpha-D-Man-(1->2)-alpha-D-Man-(1->3)-[alpha-D-Man-(1->2)-alpha-D-Man-(1->6)]-alpha-D-Man-(1->6)]-beta-D-Man-(1->4)-beta-D-GlcNAc-(1->4)-alpha-D-GlcNAc-diphospho-di-trans,poly-cis-dolichol + a di-trans,poly-cis-dolichyl beta-D-glucosyl phosphate = a alpha-D-Glc-(1->2)-alpha-D-Glc-(1->3)-alpha-D-Glc-(1->3)-alpha-D-Man-(1->2)-alpha-D-Man-(1->2)-alpha-D-Man-(1->3)-[alpha-D-Man-(1->2)-alpha-D-Man-(1->3)-[alpha-D-Man-(1->2)-alpha-D-Man-(1->6)]-alpha-D-Man-(1->6)]-beta-D-Man-(1->4)-beta-D-GlcNAc-(1->4)-alpha-D-GlcNAc-diphospho-di-trans,poly-cis-dolichol + a di-trans,poly-cis-dolichyl phosphate + H(+)
- Dol-P-Glc:Glc(2)Man(9)GlcNAc(2)-PP-Dol alpha-1,2-glucosyltransferase B (EC 2.4.1.256), 1 protein: an alpha-D-Glc-(1->3)-alpha-D-Glc-(1->3)-alpha-D-Man-(1->2)-alpha-D-Man-(1->2)-alpha-D-Man-(1->3)-[alpha-D-Man-(1->2)-alpha-D-Man-(1->3)-[alpha-D-Man-(1->2)-alpha-D-Man-(1->6)]-alpha-D-Man-(1->6)]-beta-D-Man-(1->4)-beta-D-GlcNAc-(1->4)-alpha-D-GlcNAc-diphospho-di-trans,poly-cis-dolichol + a di-trans,poly-cis-dolichyl beta-D-glucosyl phosphate = a alpha-D-Glc-(1->2)-alpha-D-Glc-(1->3)-alpha-D-Glc-(1->3)-alpha-D-Man-(1->2)-alpha-D-Man-(1->2)-alpha-D-Man-(1->3)-[alpha-D-Man-(1->2)-alpha-D-Man-(1->3)-[alpha-D-Man-(1->2)-alpha-D-Man-(1->6)]-alpha-D-Man-(1->6)]-beta-D-Man-(1->4)-beta-D-GlcNAc-(1->4)-alpha-D-GlcNAc-diphospho-di-trans,poly-cis-dolichol + a di-trans,poly-cis-dolichyl phosphate + H(+)
- N-acetyllactosaminide beta-1,3-N-acetylglucosaminyltransferase 4 (EC 2.4.1.149), 1 protein: a beta-D-galactosyl-(1->4)-N-acetyl-beta-D-glucosaminyl derivative + UDP-N-acetyl-alpha-D-glucosamine = an N-acetyl-beta-D-glucosaminyl-(1->3)-beta-D-galactosyl-(1->4)-N-acetyl-beta-D-glucosaminyl derivative + UDP + H(+)
- N-acetyllactosaminide beta-1,3-N-acetylglucosaminyltransferase 8 (EC 2.4.1.149), 1 protein: a beta-D-galactosyl-(1->4)-N-acetyl-beta-D-glucosaminyl derivative + UDP-N-acetyl-alpha-D-glucosamine = an N-acetyl-beta-D-glucosaminyl-(1->3)-beta-D-galactosyl-(1->4)-N-acetyl-beta-D-glucosaminyl derivative + UDP + H(+)
- N-acetylneuraminylgalactosylglucosyl-glucoside beta-1,4-N- acetylgalactosaminyltransferase 2 (EC 2.4.1.165), 1 protein: an N-acetyl-alpha-neuraminyl-(2->3)-beta-D-galactosyl derivative + UDP-N-acetyl-alpha-D-galactosamine = an N-acetyl-beta-D-galactosaminyl-(1->4)-[N-acetyl-alpha-neuraminyl-(2->3)]-beta-D-galactosyl derivative + UDP + H(+); a 3-O-{alpha-Neu5Ac-(2->3)-beta-D-Gal-(1->3)-[alpha-Neu5Ac-(2->6)]-alpha-D-GalNAc}-L-seryl-[protein] + UDP-N-acetyl-alpha-D-galactosamine = a 3-O-{[alpha-Neu5Ac-(2->3)]-beta-D-GalNAc-(1->4)-beta-D-Gal-(1->3)-[alpha-Neu5Ac-(2->6)]-alpha-D-GalNAc}-L-seryl-[protein] + UDP + H(+); a 3-O-{alpha-Neu5Ac-(2->3)-beta-D-Gal-(1->3)-[alpha-Neu5Ac-(2->6)]-alpha-D-GalNAc}-L-threonyl-[protein] + UDP-N-acetyl-alpha-D-galactosamine = a 3-O-{[alpha-Neu5Ac-(2->3)]-beta-D-GalNAc-(1->4)-beta-D-Gal-(1->3)-[alpha-Neu5Ac-(2->6)]-alpha-D-GalNAc}-L-threonyl-[protein] + UDP + H(+); a neolactoside IV(3)-alpha-NeuAc-nLc4Cer + UDP-N-acetyl-alpha-D-galactosamine = a neolactoside IV(4)-GalNAc,IV(3)-alpha-NeuAc-nLc4Cer + UDP + H(+)
- Dehydrodolichyl diphosphate synthase complex subunit DHDDS (EC 2.5.1.87), 1 protein: n isopentenyl diphosphate + (2E,6E)-farnesyl diphosphate = a di-trans,poly-cis-polyprenyl diphosphate + n diphosphate
- Nucleoside diphosphate phosphatase ENTPD5 (EC 3.6.1.6), 1 protein: a ribonucleoside 5'-diphosphate + H2O = a ribonucleoside 5'-phosphate + phosphate + H(+); GDP + H2O = GMP + phosphate + H(+); UDP + H2O = UMP + phosphate + H(+); IDP + H2O = IMP + phosphate + H(+); CDP + H2O = CMP + phosphate + H(+); ADP + H2O = AMP + phosphate + H(+)
- Ribitol 5-phosphate transferase FKRP (EC 2.7.8.-), 1 protein: 3-O-[Rib-ol-P-3-beta-D-GalNAc-(1->3)-beta-D-GlcNAc-(1->4)-(O-6-P-alpha-D-Man)]-Thr-[protein] + CDP-L-ribitol = 3-O-[Rib-ol-P-Rib-ol-P-3-beta-D-GalNAc-(1->3)-beta-D-GlcNAc-(1->4)-(O-6-P-alpha-D-Man)]-Thr-[protein] + CMP + H(+)
- Probable polypeptide N-acetylgalactosaminyltransferase 8 (EC 2.4.1.41), 1 protein: L-seryl-[protein] + UDP-N-acetyl-alpha-D-galactosamine = a 3-O-[N-acetyl-alpha-D-galactosaminyl]-L-seryl-[protein] + UDP + H(+); L-threonyl-[protein] + UDP-N-acetyl-alpha-D-galactosamine = a 3-O-[N-acetyl-alpha-D-galactosaminyl]-L-threonyl-[protein] + UDP + H(+)
- Polypeptide N-acetylgalactosaminyltransferase-like 6 (EC 2.4.1.41), 1 protein: L-seryl-[protein] + UDP-N-acetyl-alpha-D-galactosamine = a 3-O-[N-acetyl-alpha-D-galactosaminyl]-L-seryl-[protein] + UDP + H(+); L-threonyl-[protein] + UDP-N-acetyl-alpha-D-galactosamine = a 3-O-[N-acetyl-alpha-D-galactosaminyl]-L-threonyl-[protein] + UDP + H(+)
- Mannosyl-oligosaccharide 1,2-alpha-mannosidase IC (EC 3.2.1.113), 1 protein: N(4)-(alpha-D-Man-(1->2)-alpha-D-Man-(1->2)-alpha-D-Man-(1->3)-[alpha-D-Man-(1->2)-alpha-D-Man-(1->3)-[alpha-D-Man-(1->2)-alpha-D-Man-(1->6)]-alpha-D-Man-(1->6)]-beta-D-Man-(1->4)-beta-D-GlcNAc-(1->4)-beta-D-GlcNAc)-L-asparaginyl-[protein] (N-glucan mannose isomer 9A1,2,3B1,2,3) + 4 H2O = N(4)-(alpha-D-Man-(1->3)-[alpha-D-Man-(1->3)-[alpha-D-Man-(1->6)]-alpha-D-Man-(1->6)]-beta-D-Man-(1->4)-beta-D-GlcNAc-(1->4)-beta-D-GlcNAc)-L-asparaginyl-[protein] (N-glucan mannose isomer 5A1,2) + 4 beta-D-mannose; N(4)-(alpha-D-Man-(1->2)-alpha-D-Man-(1->2)-alpha-D-Man-(1->3)-[alpha-D-Man-(1->3)-[alpha-D-Man-(1->2)-alpha-D-Man-(1->6)]-alpha-D-Man-(1->6)]-beta-D-Man-(1->4)-beta-D-GlcNAc-(1->4)-beta-D-GlcNAc)-L-asparaginyl-[protein] (N-glucan mannose isomer 8A1,2,3B1,3) + 3 H2O = N(4)-(alpha-D-Man-(1->3)-[alpha-D-Man-(1->3)-[alpha-D-Man-(1->6)]-alpha-D-Man-(1->6)]-beta-D-Man-(1->4)-beta-D-GlcNAc-(1->4)-beta-D-GlcNAc)-L-asparaginyl-[protein] (N-glucan mannose isomer 5A1,2) + 3 beta-D-mannose
- UDP-glucose:glycoprotein glucosyltransferase 2 (EC 2.4.1.-), 1 protein: N(4)-(alpha-D-Man-(1->2)-alpha-D-Man-(1->2)-alpha-D-Man-(1->3)-[alpha-D-Man-(1->2)-alpha-D-Man-(1->3)-[alpha-D-Man-(1->2)-alpha-D-Man-(1->6)]-alpha-D-Man-(1->6)]-beta-D-Man-(1->4)-beta-D-GlcNAc-(1->4)-beta-D-GlcNAc)-L-asparaginyl-[protein] (N-glucan mannose isomer 9A1,2,3B1,2,3) + UDP-alpha-D-glucose = N(4)-(alpha-D-Glc-(1->3)-alpha-D-Man-(1->2)-alpha-D-Man-(1->2)-alpha-D-Man-(1->3)-[alpha-D-Man-(1->2)-alpha-D-Man-(1->3)-[alpha-D-Man-(1->2)-alpha-D-Man-(1->6)]-alpha-D-Man-(1->6)]-beta-D-Man-(1->4)-beta-D-GlcNAc-(1->4)-beta-D-GlcNAc)-L-asparaginyl-[protein] + UDP + H(+)
- N-acetyllactosaminide beta-1,3-N-acetylglucosaminyltransferase 4 (EC 2.4.1.149, 2.4.1.-), 1 protein: a beta-D-galactosyl-(1->4)-N-acetyl-beta-D-glucosaminyl derivative + UDP-N-acetyl-alpha-D-glucosamine = an N-acetyl-beta-D-glucosaminyl-(1->3)-beta-D-galactosyl-(1->4)-N-acetyl-beta-D-glucosaminyl derivative + UDP + H(+)
- N-acetyllactosaminide beta-1,3-N-acetylglucosaminyltransferase 8 (EC 2.4.1.149, 2.4.1.-), 1 protein: a beta-D-galactosyl-(1->4)-N-acetyl-beta-D-glucosaminyl derivative + UDP-N-acetyl-alpha-D-glucosamine = an N-acetyl-beta-D-glucosaminyl-(1->3)-beta-D-galactosyl-(1->4)-N-acetyl-beta-D-glucosaminyl derivative + UDP + H(+)
- Beta-1,4 N-acetylgalactosaminyltransferase 2 (EC 2.4.1.-), 1 protein: an N-acetyl-alpha-neuraminyl-(2->3)-beta-D-galactosyl derivative + UDP-N-acetyl-alpha-D-galactosamine = an N-acetyl-beta-D-galactosaminyl-(1->4)-[N-acetyl-alpha-neuraminyl-(2->3)]-beta-D-galactosyl derivative + UDP + H(+); a 3-O-{alpha-Neu5Ac-(2->3)-beta-D-Gal-(1->3)-[alpha-Neu5Ac-(2->6)]-alpha-D-GalNAc}-L-seryl-[protein] + UDP-N-acetyl-alpha-D-galactosamine = a 3-O-{[alpha-Neu5Ac-(2->3)]-beta-D-GalNAc-(1->4)-beta-D-Gal-(1->3)-[alpha-Neu5Ac-(2->6)]-alpha-D-GalNAc}-L-seryl-[protein] + UDP + H(+); a 3-O-{alpha-Neu5Ac-(2->3)-beta-D-Gal-(1->3)-[alpha-Neu5Ac-(2->6)]-alpha-D-GalNAc}-L-threonyl-[protein] + UDP-N-acetyl-alpha-D-galactosamine = a 3-O-{[alpha-Neu5Ac-(2->3)]-beta-D-GalNAc-(1->4)-beta-D-Gal-(1->3)-[alpha-Neu5Ac-(2->6)]-alpha-D-GalNAc}-L-threonyl-[protein] + UDP + H(+); a neolactoside IV(3)-alpha-NeuAc-nLc4Cer + UDP-N-acetyl-alpha-D-galactosamine = a neolactoside IV(4)-GalNAc,IV(3)-alpha-NeuAc-nLc4Cer + UDP + H(+)
- Dehydrodolichyl diphosphate synthase complex subunit Dhdds (EC 2.5.1.87), 1 protein: n isopentenyl diphosphate + (2E,6E)-farnesyl diphosphate = a di-trans,poly-cis-polyprenyl diphosphate + n diphosphate
- Ribitol 5-phosphate transferase FKRP (EC 2.7.8.-, 2.4.2.-), 1 protein: 3-O-[Rib-ol-P-3-beta-D-GalNAc-(1->3)-beta-D-GlcNAc-(1->4)-(O-6-P-alpha-D-Man)]-Thr-[protein] + CDP-L-ribitol = 3-O-[Rib-ol-P-Rib-ol-P-3-beta-D-GalNAc-(1->3)-beta-D-GlcNAc-(1->4)-(O-6-P-alpha-D-Man)]-Thr-[protein] + CMP + H(+)
- Alpha-1,3-mannosyl-glycoprotein 4-beta-N-acetylglucosaminyltransferase-like protein MGAT4E (EC 2.4.1.-), 1 protein
- Dehydrodolichyl diphosphate synthase complex subunit Nus1 (EC 2.5.1.87), 1 protein: n isopentenyl diphosphate + (2E,6E)-farnesyl diphosphate = a di-trans,poly-cis-polyprenyl diphosphate + n diphosphate
- Galactoside 2-alpha-L-fucosyltransferase Sec1 (EC 2.4.1.-), 1 protein: a ganglioside GM1 + GDP-beta-L-fucose = a ganglioside Fuc-GM1 + GDP + H(+)
- Histo-blood group ABO system transferase 1 (EC 2.4.1.40, 2.4.1.37), 1 protein: an alpha-L-fucosyl-(1->2)-beta-D-galactosyl derivative + UDP-N-acetyl-alpha-D-galactosamine = an N-acetyl-alpha-D-galactosaminyl-(1->3)-[alpha-L-fucosyl-(1->2)]-beta-D-galactosyl derivative + UDP + H(+); an alpha-L-fucosyl-(1->2)-beta-D-galactosyl derivative + UDP-alpha-D-galactose = an alpha-D-galactosyl-(1->3)-[alpha-L-fucosyl-(1->2)]-beta-D-galactosyl derivative + UDP + H(+)
- Histo-blood group ABO system transferase 2 (EC 2.4.1.40, 2.4.1.37), 1 protein: an alpha-L-fucosyl-(1->2)-beta-D-galactosyl derivative + UDP-N-acetyl-alpha-D-galactosamine = an N-acetyl-alpha-D-galactosaminyl-(1->3)-[alpha-L-fucosyl-(1->2)]-beta-D-galactosyl derivative + UDP + H(+); an alpha-L-fucosyl-(1->2)-beta-D-galactosyl derivative + UDP-alpha-D-galactose = an alpha-D-galactosyl-(1->3)-[alpha-L-fucosyl-(1->2)]-beta-D-galactosyl derivative + UDP + H(+)
- UDP-N-acetylglucosamine transferase subunit ALG13 (EC 2.4.1.141), 1 protein: an N-acetyl-alpha-D-glucosaminyl-diphospho-di-trans,poly-cis-dolichol + UDP-N-acetyl-alpha-D-glucosamine = an N,N'-diacetylchitobiosyl-diphospho-di-trans,poly-cis-dolichol + UDP + H(+)
- Low-salt glycan biosynthesis hexosyltransferase Agl10 (EC 2.4.1.-), 1 protein
- Low-salt glycan biosynthesis nucleotidyltransferase Agl11 (EC 2.7.7.-), 1 protein
- Low-salt glycan biosynthesis protein Agl12 (EC 4.2.1.-), 1 protein
- Probable low-salt glycan biosynthesis epimerase Agl13 (EC 5.1.3.-), 1 protein
- Probable low-salt glycan biosynthesis reductase Agl14 (EC 1.1.1.-), 1 protein
- Probable low-salt glycan biosynthesis flippase Agl15, 1 protein
- Low-salt glycan biosynthesis hexosyltransferase Agl5 (EC 2.4.1.-), 1 protein
- Low-salt glycan biosynthesis hexosyltransferase Agl6 (EC 2.4.1.-), 1 protein
- Low-salt glycan biosynthesis sulfotransferase Agl7 (EC 2.8.2.-), 1 protein
- Low-salt glycan biosynthesis protein Agl8 (EC 3.6.1.-), 1 protein
- Low-salt glycan biosynthesis hexosyltransferase Agl9 (EC 2.4.1.-), 1 protein
- Dolichyl-monophosphooligosaccharide--protein glycotransferase AglB (EC 2.4.99.21), 1 protein: an archaeal dolichyl phosphooligosaccharide + [protein]-L-asparagine = an archaeal dolichyl phosphate + a glycoprotein with the oligosaccharide chain attached by N-beta-D-glycosyl linkage to a protein L-asparagine.
- Dolichol phosphate-mannose mannosyltransferase (EC 2.4.1.-), 1 protein
- Archaeal glycosylation protein 16 (EC 2.4.1.-), 1 protein
- Dolichyl-phosphooligosaccharide-protein glycotransferase 3 (EC 2.4.99.21), 1 protein: an archaeal dolichyl phosphooligosaccharide + [protein]-L-asparagine = an archaeal dolichyl phosphate + a glycoprotein with the oligosaccharide chain attached by N-beta-D-glycosyl linkage to a protein L-asparagine.
- Dolichyl N-acetyl-alpha-D-glucosaminyl phosphate 3-beta-D-2,3-diacetamido-2,3-dideoxy-beta-D-glucuronosyltransferase (EC 2.4.1.335), 1 protein: an archaeal dolichyl N-acetyl-alpha-D-glucosaminyl phosphate + UDP-2,3-diacetamido-2,3-dideoxy-alpha-D-glucuronate = an archaeal dolichyl 3-O-(2,3-diacetamido-2,3-dideoxy- beta-D-glucuronosyl)-N-acetyl- alpha-D-glucosaminyl phosphate + UDP + H(+)
- UDP-N-acetylglucosamine--dolichyl-phosphate N-acetylglucosaminyltransferase (EC 2.4.1.153), 1 protein: a di-trans,poly-cis-dolichyl phosphate + UDP-N-acetyl-alpha-D-glucosamine = an N-acetyl-alpha-D-glucosaminyl-phospho-di-trans,poly-cis-dolichol + UDP
- UDP-galactose:fucoside alpha-3-galactosyltransferase (EC 2.4.1.37), 1 protein: an alpha-L-fucosyl-(1->2)-beta-D-galactosyl derivative + UDP-alpha-D-galactose = an alpha-D-galactosyl-(1->3)-[alpha-L-fucosyl-(1->2)]-beta-D-galactosyl derivative + UDP + H(+)
- Probable Dol-P-Man:Man(5)GlcNAc(2)-PP-Dol alpha-1,3-mannosyltransferase (EC 2.4.1.258), 1 protein: an alpha-D-Man-(1->2)-alpha-D-Man-(1->2)-alpha-D-Man-(1->3)-[alpha-D-Man-(1->6)]-beta-D-Man-(1->4)-beta-D-GlcNAc-(1->4)-alpha-D-GlcNAc-diphospho-di-trans,poly-cis-dolichol + a di-trans,poly-cis-dolichyl beta-D-mannosyl phosphate = an alpha-D-Man-(1->2)-alpha-D-Man-(1->2)-alpha-D-Man-(1->3)-[alpha-D-Man-(1->3)-alpha-D-Man-(1->6)]-beta-D-Man-(1->4)-beta-D-GlcNAc-(1->4)-alpha-D-GlcNAc-diphospho-di-trans,poly-cis-dolichol + a di-trans,poly-cis-dolichyl phosphate + H(+)
- Probable UDP-glucose:glycoprotein glucosyltransferase A (EC 2.4.1.-), 1 protein
- [Skp1-protein]-hydroxyproline N-acetylglucosaminyltransferase (EC 2.4.1.229), 1 protein: trans-4-hydroxy-L-prolyl-[Skp1 protein] + UDP-N-acetyl-alpha-D-glucosamine = O-(N-acetyl-alpha-D-glucosaminyl)-trans-4-hydroxy-L-prolyl-[Skp1 protein] + UDP + H(+)
- Dolichyl-diphosphooligosaccharide--protein glycosyltransferase subunit swp1, 1 protein
- Glycosyltransferase family protein 64 C3 (EC 2.4.1.-), 1 protein
- Dehydrodolichyl diphosphate synthase 6 (EC 2.5.1.-), 1 protein
- Dehydrodolichyl diphosphate synthase 2 (EC 2.5.1.-), 1 protein
- Dehydrodolichyl diphosphate synthase 3 (EC 2.5.1.-), 1 protein
- Dehydrodolichyl diphosphate synthase 4 (EC 2.5.1.-), 1 protein
- Dehydrodolichyl diphosphate synthase 5 (EC 2.5.1.-), 1 protein
- Dehydrodolichyl diphosphate synthase 7 (EC 2.5.1.-), 1 protein
- Dehydrodolichyl diphosphate synthase 8 (EC 2.5.1.-), 1 protein
- Probable beta-1,3-galactosyltransferase 1 (EC 2.4.1.-), 1 protein
- Probable beta-1,3-galactosyltransferase 12 (EC 2.4.1.-), 1 protein
- Probable beta-1,3-galactosyltransferase 13 (EC 2.4.1.-), 1 protein
- Probable beta-1,3-galactosyltransferase 14 (EC 2.4.1.-), 1 protein
- Probable beta-1,3-galactosyltransferase 2 (EC 2.4.1.-), 1 protein
- Probable beta-1,3-galactosyltransferase 3 (EC 2.4.1.-), 1 protein
- Probable beta-1,3-galactosyltransferase 4 (EC 2.4.1.-), 1 protein
- Probable beta-1,3-galactosyltransferase 5 (EC 2.4.1.-), 1 protein
- Beta-1,3-galactosyltransferase 7 (EC 2.4.1.-), 1 protein
- Probable beta-1,3-galactosyltransferase 8 (EC 2.4.1.-), 1 protein
- Dolichol-phosphate mannose synthase subunit 2, 1 protein
- Dolichol-phosphate mannose synthase subunit 3, 1 protein
- Dehydrodolichyl diphosphate synthase 1 (EC 2.5.1.87), 1 protein: n isopentenyl diphosphate + (2E,6E)-farnesyl diphosphate = a di-trans,poly-cis-polyprenyl diphosphate + n diphosphate
- Protein ESMERALDA 1 (EC 2.4.1.-), 1 protein
- Putative fucosyltransferase 10 (EC 2.4.1.-), 1 protein
- Glycoprotein 3-alpha-L-fucosyltransferase FUT11 (EC 2.4.1.214), 1 protein: N(4)-{beta-D-GlcNAc-(1->2)-alpha-D-Man-(1->3)-[beta-D-GlcNAc-(1->2)-alpha-D-Man-(1->6)]-beta-D-Man-(1->4)-beta-D-GlcNAc-(1->4)-beta-D-GlcNAc}-L-asparaginyl-[protein] + GDP-beta-L-fucose = N(4)-{beta-D-GlcNAc-(1->2)-alpha-D-Man-(1->3)-[beta-D-GlcNAc-(1->2)-alpha-D-Man-(1->6)]-beta-D-Man-(1->4)-beta-D-GlcNAc-(1->4)-[alpha-L-Fuc(1->3)]-beta-D-GlcNAc}-L-asparaginyl-[protein] + GDP + H(+)
- Putative fucosyltransferase-like protein, 1 protein
- Alpha-(1,4)-fucosyltransferase (EC 2.4.1.-), 1 protein
- Fucosyltransferase 2 (EC 2.4.1.-), 1 protein
- Fucosyltransferase 3 (EC 2.4.1.-), 1 protein
- Probable fucosyltransferase 4 (EC 2.4.1.-), 1 protein
- Probable fucosyltransferase 5 (EC 2.4.1.-), 1 protein
- Fucosyltransferase 6 (EC 2.4.1.-), 1 protein
- Probable fucosyltransferase 7 (EC 2.4.1.-), 1 protein
- Probable fucosyltransferase 8 (EC 2.4.1.-), 1 protein
- Probable fucosyltransferase 9 (EC 2.4.1.-), 1 protein
- Beta-1,3-galactosyltransferase GALT1 (EC 2.4.1.-), 1 protein
- Hydroxyproline O-galactosyltransferase GALT2 (EC 2.4.1.-), 1 protein
- Hydroxyproline O-galactosyltransferase GALT3 (EC 2.4.1.-), 1 protein
- Beta-1,6-galactosyltransferase GALT31A (EC 2.4.1.-), 1 protein
- Hydroxyproline O-galactosyltransferase GALT4 (EC 2.4.1.-), 1 protein
- Hydroxyproline O-galactosyltransferase GALT5 (EC 2.4.1.-), 1 protein
- Hydroxyproline O-galactosyltransferase GALT6 (EC 2.4.1.-), 1 protein
- Glycosylinositol phosphorylceramide mannosyl transferase 1 (EC 2.4.1.-), 1 protein
- Hydroxyproline O-galactosyltransferase HPGT2 (EC 2.4.1.-), 1 protein
- Hydroxyproline O-galactosyltransferase HPGT3 (EC 2.4.1.-), 1 protein
- Hydroxyproline O-galactosyltransferase HPGT1 (EC 2.4.1.-), 1 protein
- Mannosyl-oligosaccharide 1,2-alpha-mannosidase MNS1 (EC 3.2.1.113, 3.2.1.209), 1 protein: N(4)-(alpha-D-Man-(1->2)-alpha-D-Man-(1->2)-alpha-D-Man-(1->3)-[alpha-D-Man-(1->2)-alpha-D-Man-(1->3)-[alpha-D-Man-(1->2)-alpha-D-Man-(1->6)]-alpha-D-Man-(1->6)]-beta-D-Man-(1->4)-beta-D-GlcNAc-(1->4)-beta-D-GlcNAc)-L-asparaginyl-[protein] (N-glucan mannose isomer 9A1,2,3B1,2,3) + 4 H2O = N(4)-(alpha-D-Man-(1->3)-[alpha-D-Man-(1->3)-[alpha-D-Man-(1->6)]-alpha-D-Man-(1->6)]-beta-D-Man-(1->4)-beta-D-GlcNAc-(1->4)-beta-D-GlcNAc)-L-asparaginyl-[protein] (N-glucan mannose isomer 5A1,2) + 4 beta-D-mannose; N(4)-(alpha-D-Man-(1->2)-alpha-D-Man-(1->2)-alpha-D-Man-(1->3)-[alpha-D-Man-(1->3)-[alpha-D-Man-(1->2)-alpha-D-Man-(1->6)]-alpha-D-Man-(1->6)]-beta-D-Man-(1->4)-beta-D-GlcNAc-(1->4)-beta-D-GlcNAc)-L-asparaginyl-[protein] (N-glucan mannose isomer 8A1,2,3B1,3) + 3 H2O = N(4)-(alpha-D-Man-(1->3)-[alpha-D-Man-(1->3)-[alpha-D-Man-(1->6)]-alpha-D-Man-(1->6)]-beta-D-Man-(1->4)-beta-D-GlcNAc-(1->4)-beta-D-GlcNAc)-L-asparaginyl-[protein] (N-glucan mannose isomer 5A1,2) + 3 beta-D-mannose; N(4)-(alpha-D-Man-(1->2)-alpha-D-Man-(1->2)-alpha-D-Man-(1->3)-[alpha-D-Man-(1->2)-alpha-D-Man-(1->3)-[alpha-D-Man-(1->2)-alpha-D-Man-(1->6)]-alpha-D-Man-(1->6)]-beta-D-Man-(1->4)-beta-D-GlcNAc-(1->4)-beta-D-GlcNAc)-L-asparaginyl-[protein] (N-glucan mannose isomer 9A1,2,3B1,2,3) + H2O = N(4)-(alpha-D-Man-(1->2)-alpha-D-Man-(1->2)-alpha-D-Man-(1->3)-[alpha-D-Man-(1->3)-[alpha-D-Man-(1->2)-alpha-D-Man-(1->6)]-alpha-D-Man-(1->6)]-beta-D-Man-(1->4)-beta-D-GlcNAc-(1->4)-beta-D-GlcNAc)-L-asparaginyl-[protein] (N-glucan mannose isomer 8A1,2,3B1,3) + beta-D-mannose
- Mannosyl-oligosaccharide 1,2-alpha-mannosidase MNS2 (EC 3.2.1.113), 1 protein: N(4)-(alpha-D-Man-(1->2)-alpha-D-Man-(1->2)-alpha-D-Man-(1->3)-[alpha-D-Man-(1->2)-alpha-D-Man-(1->3)-[alpha-D-Man-(1->2)-alpha-D-Man-(1->6)]-alpha-D-Man-(1->6)]-beta-D-Man-(1->4)-beta-D-GlcNAc-(1->4)-beta-D-GlcNAc)-L-asparaginyl-[protein] (N-glucan mannose isomer 9A1,2,3B1,2,3) + 4 H2O = N(4)-(alpha-D-Man-(1->3)-[alpha-D-Man-(1->3)-[alpha-D-Man-(1->6)]-alpha-D-Man-(1->6)]-beta-D-Man-(1->4)-beta-D-GlcNAc-(1->4)-beta-D-GlcNAc)-L-asparaginyl-[protein] (N-glucan mannose isomer 5A1,2) + 4 beta-D-mannose; N(4)-(alpha-D-Man-(1->2)-alpha-D-Man-(1->2)-alpha-D-Man-(1->3)-[alpha-D-Man-(1->3)-[alpha-D-Man-(1->2)-alpha-D-Man-(1->6)]-alpha-D-Man-(1->6)]-beta-D-Man-(1->4)-beta-D-GlcNAc-(1->4)-beta-D-GlcNAc)-L-asparaginyl-[protein] (N-glucan mannose isomer 8A1,2,3B1,3) + 3 H2O = N(4)-(alpha-D-Man-(1->3)-[alpha-D-Man-(1->3)-[alpha-D-Man-(1->6)]-alpha-D-Man-(1->6)]-beta-D-Man-(1->4)-beta-D-GlcNAc-(1->4)-beta-D-GlcNAc)-L-asparaginyl-[protein] (N-glucan mannose isomer 5A1,2) + 3 beta-D-mannose
- Mannosyl-oligosaccharide 1,2-alpha-mannosidase MNS3 (EC 3.2.1.113, 3.2.1.209), 1 protein: N(4)-(alpha-D-Man-(1->2)-alpha-D-Man-(1->2)-alpha-D-Man-(1->3)-[alpha-D-Man-(1->2)-alpha-D-Man-(1->3)-[alpha-D-Man-(1->2)-alpha-D-Man-(1->6)]-alpha-D-Man-(1->6)]-beta-D-Man-(1->4)-beta-D-GlcNAc-(1->4)-beta-D-GlcNAc)-L-asparaginyl-[protein] (N-glucan mannose isomer 9A1,2,3B1,2,3) + 4 H2O = N(4)-(alpha-D-Man-(1->3)-[alpha-D-Man-(1->3)-[alpha-D-Man-(1->6)]-alpha-D-Man-(1->6)]-beta-D-Man-(1->4)-beta-D-GlcNAc-(1->4)-beta-D-GlcNAc)-L-asparaginyl-[protein] (N-glucan mannose isomer 5A1,2) + 4 beta-D-mannose; N(4)-(alpha-D-Man-(1->2)-alpha-D-Man-(1->2)-alpha-D-Man-(1->3)-[alpha-D-Man-(1->3)-[alpha-D-Man-(1->2)-alpha-D-Man-(1->6)]-alpha-D-Man-(1->6)]-beta-D-Man-(1->4)-beta-D-GlcNAc-(1->4)-beta-D-GlcNAc)-L-asparaginyl-[protein] (N-glucan mannose isomer 8A1,2,3B1,3) + 3 H2O = N(4)-(alpha-D-Man-(1->3)-[alpha-D-Man-(1->3)-[alpha-D-Man-(1->6)]-alpha-D-Man-(1->6)]-beta-D-Man-(1->4)-beta-D-GlcNAc-(1->4)-beta-D-GlcNAc)-L-asparaginyl-[protein] (N-glucan mannose isomer 5A1,2) + 3 beta-D-mannose; N(4)-(alpha-D-Man-(1->2)-alpha-D-Man-(1->2)-alpha-D-Man-(1->3)-[alpha-D-Man-(1->2)-alpha-D-Man-(1->3)-[alpha-D-Man-(1->2)-alpha-D-Man-(1->6)]-alpha-D-Man-(1->6)]-beta-D-Man-(1->4)-beta-D-GlcNAc-(1->4)-beta-D-GlcNAc)-L-asparaginyl-[protein] (N-glucan mannose isomer 9A1,2,3B1,2,3) + H2O = N(4)-(alpha-D-Man-(1->2)-alpha-D-Man-(1->2)-alpha-D-Man-(1->3)-[alpha-D-Man-(1->3)-[alpha-D-Man-(1->2)-alpha-D-Man-(1->6)]-alpha-D-Man-(1->6)]-beta-D-Man-(1->4)-beta-D-GlcNAc-(1->4)-beta-D-GlcNAc)-L-asparaginyl-[protein] (N-glucan mannose isomer 8A1,2,3B1,3) + beta-D-mannose
- Alpha-mannosidase I MNS4 (EC 3.2.1.-), 1 protein
- Alpha-mannosidase I MNS5 (EC 3.2.1.-), 1 protein
- Probable UDP-N-acetylglucosamine--peptide N-acetylglucosaminyltransferase SEC (EC 2.4.1.255), 1 protein: L-seryl-[protein] + UDP-N-acetyl-alpha-D-glucosamine = 3-O-(N-acetyl-beta-D-glucosaminyl)-L-seryl-[protein] + UDP + H(+); L-threonyl-[protein] + UDP-N-acetyl-alpha-D-glucosamine = 3-O-(N-acetyl-beta-D-glucosaminyl)-L-threonyl-[protein] + UDP + H(+)
- Probable UDP-N-acetylglucosamine--peptide N-acetylglucosaminyltransferase SPINDLY (EC 2.4.1.255, 2.4.1.221), 1 protein: L-seryl-[protein] + UDP-N-acetyl-alpha-D-glucosamine = 3-O-(N-acetyl-beta-D-glucosaminyl)-L-seryl-[protein] + UDP + H(+); L-threonyl-[protein] + UDP-N-acetyl-alpha-D-glucosamine = 3-O-(N-acetyl-beta-D-glucosaminyl)-L-threonyl-[protein] + UDP + H(+); L-seryl-[protein] + GDP-beta-L-fucose = 3-O-(alpha-L-fucosyl)-L-seryl-[protein] + GDP + H(+); L-threonyl-[protein] + GDP-beta-L-fucose = 3-O-(alpha-L-fucosyl)-L-threonyl-[protein] + GDP + H(+)
- UDP-glycosyltransferase TURAN (EC 2.4.1.-), 1 protein
- Xyloglucan 6-xylosyltransferase 1 (EC 2.4.2.39), 1 protein: Transfers an alpha-D-xylosyl residue from UDP-D-xylose to a glucose residue in xyloglucan, forming an alpha-(1->6)-D-xylosyl-D-glucose linkage.
